# S2a-S4a:*-O3c:C8y+C8y-C8y+C8y
KEGG reaction class RC03517 (atom-type changes at the reaction centre, the different atoms and the matched atoms)

## Substrate-product pairs
  Fenbendazole / Fenbendazole S-oxide

## Reactions
  Fenbendazole + [Reduced NADPH---hemoprotein reductase] + Oxygen <=> Fenbendazole S-oxide + [Oxidized NADPH---hemoprotein reductase] + H2O (R12069)
